Organism: Aliivibrio fischeri (strain MJ11) (Vibrio fischeri)

Sub-pathway: CTP from cytidine
Step 1 of 3: Uridine kinase, gene udk (VFMJ11_1879), UniProt B5FG51, EC 2.7.1.48
  uridine + ATP = UMP + ADP + H(+) [RHEA:16825]
  cytidine + ATP = CMP + ADP + H(+) [RHEA:24674]
  Location: Cytoplasm
  Evidence for the pathway: by sequence model

Pathway: CTP biosynthesis via salvage pathway (pyrimidine metabolism) in Aliivibrio fischeri (strain MJ11) (Vibrio fischeri).
